Regulog: RbsR2 - Bifidobacteriaceae
Species: Bifidobacteriaceae
Database: RegPrecise 3
Biological process: Ribonucleoside utilization
Effector: Ribose
Regulator family: LacI
Regulator type: Transcription factor
Genomes: Bifidobacterium longum NCC2705 (4 genes); Bifidobacterium longum subsp. infantis ATCC 15697 (3 genes); Bifidobacterium breve DSM 20213 (4 genes)
Most common sites: TTGGTAAAAGGTTATATCAT, TTGATTAAACGTTTTATCAA, GTGATTTAACGTCTTATCAT, ATGATGAAACGTTAAATCAT

Regulated gene orthologs, most conserved first:
- rihC (Non-specific ribonucleoside hydrolase (EC 3.2.-.-)): 3 of 3 genomes (BL1770, Blon_0638, BIFBRE_00474)
- rbsK (Ribokinase (EC 2.7.1.15)): 3 of 3 genomes (BL1772, Blon_0640, BIFBRE_00476)
- BL1769 (Acyl-CoA N-acyltransferase): 2 of 3 genomes (BL1769, BIFBRE_00473)
- rihP (Predicted ribonucleoside transporter, DcuC family): 2 of 3 genomes (BL1771, BIFBRE_00475)
- rihT (Predicted ribonucleoside transporter, MFS family): 1 of 3 genomes (Blon_0639)
